CD36 ligand and signal transduction pathways leading to anti-inflammatory cytokine release
The role of CD36 in immune function: bridging innate and adaptive responses. Xiang Zhang, et al. Front Immunol. 2026 Jan 27;17(NA). PMC12885996, F5

CD36 ligand and signal transduction pathways leading to anti-inflammatory cytokine release. Binding of various ligands (oxLDL, collagen, Aβ peptides, apoptotic cells, phospholipids, long-chain fatty acids) to CD36 on the plasma membrane triggers the recruitment of TLRs, forming a complex that initiates several downstream signaling pathways. Key signaling components include kinases and signaling enzymes such as NADPH oxidase, Src family, PI3K/AKT, and MAPKs; second messengers and reactive molecules like ROS; metabolic and stress response regulators such as AMPK and SIRT1; transcription factors and nuclear receptors including Nrf2, PPARγ, LXRs, nf-Kb, and CREB. These pathways converge to activate anti-inflammatory responses, leading to the release of anti-inflammatory cytokines, thereby promoting inflammation resolution. Red lines indicate the inhibition of nf-Kb, while blue lines indicate the activation of the CREB signaling pathway. Oxidized Low-Density Lipoprotein (oxLDL), Amyloid-Beta Peptides (Aβ Peptides), Toll-Like Receptors (TLRs), Nicotinamide Adenine Dinucleotide Phosphate Oxidase (NADPH oxidase), Reactive Oxygen Species (ROS), Nuclear Factor Erythroid 2–Related Factor 2 (Nrf2), AMP-Activated Protein Kinase (AMPK), Sirtuin 1 (SIRT1), Phosphoinositide 3-Kinase/Protein Kinase B (PI3K/AKT), Mitogen-Activated Protein Kinases (MAPKs), Peroxisome Proliferator-Activated Receptor Gamma (PPARγ), Liver X Receptors (LXRs), Nuclear Factor Kappa-Light-Chain-Enhancer of Activated B Cells (nf-Kb), and cAMP Response Element-Binding Protein (CREB)

Candidate Homo sapiens genes, from OCR of the figure and alias matching: COL6A1, COL6A2, COL6A3, COL6A5, COL6A6, COL7A1, COL8A1, COL8A2, COL9A1, COL9A2, COL9A3, COL10A1, COL11A1, COL11A2, COL12A1, COL13A1, COL14A1, COL15A1, COL16A1, COL17A1, COL18A1, COL19A1, COL20A1, COL21A1, COL22A1, COL23A1, COL24A1, COL25A1, COL26A1, COL27A1, COL28A1, COL1A1, COL1A2, COL4A1, COL4A2, COL4A3, COL4A4, COL4A5, COL4A6, COL5A1, COL5A2, COL5A3, CD36, TLR1, TLR2, TLR3, TLR4, TLR5, TLR6, TLR7, TLR8, TLR9, TLR10, GABPA, NFE2L2, PRKAA1, PRKAA2, PRKAB1, PRKAB2, PRKAG1, PRKAG2, PRKAG3, SIRT1, MAPK1, MAPK3, MAPK11, MAPK12, MAPK13, MAPK14, MAPK8, MAPK9, MAPK10, NR1H2, NR1H3, NFKB1, CREB1, CREB3, CREB5, CREB3L1, CREB3L2, CREB3L3, CREB3L4, CREM, ATF1, ATF2
